Pathway figure: Bioinformatics Modelling and Metabolic Engineering of the Branched Chain Amino Acid Pathway for Specific Production of Mycosubtilin Isoforms in Bacillus subtilis
Paper: Bioinformatics Modelling and Metabolic Engineering of the Branched Chain Amino Acid Pathway for Specific Production of Mycosubtilin Isoforms in Bacillus subtilis. Jean-Sébastien Guez, et al. Metabolites. 2022 Feb;12(2):107. PMC8877110, F8

Caption: Elementary flux modes (EFMs) of the metabolic subnetwork of the reaction network in . The dark gray flux mode show that inflow Pyr can be used to produce outflowing Leu. The black flux mode shows that Pyr can also be used to produce outflowing Val. Furthermore, the yellow flux mode shows that inflowing Pyr contributes to the production of Ile but only concomitantly with inflowing Thr.
